A compound

[Properties]
  Formula: C19H23NO3
  Exact mass: 313.1678
  Mol weight: 313.39

The compound described above: Ethylmorphine
KEGG compound C07537

[Comment]
  Same as: D07929

[Cross-references]
  CAS: 76-58-4
  PubChem: 9740
  NIKKAJI: J4.179C
